Reaction: 1-octacosanoyl-sn-glycero-3-phosphocholine [side 1] = 1-octacosanoyl-sn-glycero-3-phosphocholine [side 2]
Mass and charge balanced. Transport between compartments.

The same reaction in each source database:
- BiGG: Lysopc A C28:0 [model boundary] = Lysopc A C28:0 [extracellular]
- BiGG: Lysopc A C28:0 [cytosol] = Lysopc A C28:0 [extracellular]

Names: Exchange of Lysopc A C28:0; Transport of Lysopc A C28:0

Source identifiers: BiGG EX_pcholn28_hs_e, BiGG PCHOLN28_HSte
MetaNetX MNXR156988
